Organism: Homo sapiens

Regulation collected from pathway and interaction resources:
BMP7 (Bone morphogenetic protein 7) activates [this complex] [CellChatDB, CellPhoneDB, DLRP, HPMR, ICELLNET, KEGG-MEDICUS, SIGNOR; PMID 26893264, 12297674, 27252362, 8006002, 27481709, 11282024]
BMP6 (Bone morphogenetic protein 6) activates [this complex] [CellChatDB, CellPhoneDB, DLRP, HPMR, ICELLNET, KEGG-MEDICUS; PMID 26893264, 12297674, 27252362, 27481709]
BMP5 (Bone morphogenetic protein 5) activates [this complex] [CellChatDB, CellPhoneDB, DLRP, ICELLNET, KEGG-MEDICUS; PMID 26893264, 27252362, 27481709]
BMP8B (Bone morphogenetic protein 8B) activates [this complex] [CellChatDB, DLRP, ICELLNET, KEGG-MEDICUS; PMID 26893264, 27252362, 27481709]
BMP8A (Bone morphogenetic protein 8A) activates [this complex] [CellChatDB, CellPhoneDB, ICELLNET, KEGG-MEDICUS; PMID 26893264, 27481709]
Signalling regulators without a cited paper, each inhibits [this complex]: BAMBI [CellChatDB-cofactors]
Signalling regulators without a cited paper, each activates [this complex]: BMP2, BMP4, GDF5, GDF6, GDF7, HFE, HJV, TFR2 [KEGG-MEDICUS]

Intercellular roles and location: cell surface, intracellular, plasma membrane, plasma membrane transmembrane, receptor, transmembrane

Target: ACVR1+BMPR2
Identifier: complex of Q04771_Q13873